hsa-miR-6815-3p
Homo sapiens, miRTarBase

Content: experimentally tested microRNA to target interactions; genes are those of the organism named

Weak evidence from HITS-CLIP, PMID 19536157 (9):
- SNED1 (sushi, nidogen and EGF like domains 1)
- LURAP1 (leucine rich adaptor protein 1)
- TRIM66 (tripartite motif containing 66)
- CACNA1E (calcium voltage-gated channel subunit alpha1 E)
- WDR82P1 (WD repeat domain 82 pseudogene 1)
- ENAH (ENAH actin regulator)
- PIP5K1C (phosphatidylinositol-4-phosphate 5-kinase type 1 gamma)
- PCTP (phosphatidylcholine transfer protein)
- SAMD4A (sterile alpha motif domain containing 4A)

Weak evidence from HITS-CLIP, PMID 23313552 (3):
EDEM3, MICB, PER2

Weak evidence from HITS-CLIP, PMID 23824327 (20):
TNPO2 TRIM10 IMMP2L TIMM10 PIAS4 TRIM63 DNAAF9 SLC16A1 ESRRG LRRC15 F2RL3 MDC1 PRKAR2A ARHGEF39 ZNF445 CENPN MACF1 PACS2 APOLD1 NODAL

Weak evidence from HITS-CLIP, PMID 27418678 (1):
RBPJ

Weak evidence from PAR-CLIP, PMID 20371350 (3):
CIC, ZNF625, RBL1

Weak evidence from PAR-CLIP, PMID 21572407 (1):
HIF1A

Weak evidence from PAR-CLIP, PMID 22012620 (2):
ZNF331, ISY1-RAB43

Weak evidence from PAR-CLIP, PMID 22100165 (1):
LSM8

Weak evidence from PAR-CLIP, PMID 23446348 (3):
GRM5 H1-4 ESPL1

Weak evidence from PAR-CLIP, PMID 23592263 (7):
KIAA1191, MTRF1L, NFAT5, RAB11B, REPIN1, SESN2, USP46

Weak evidence from PAR-CLIP, PMID 26701625 (8):
- COL18A1 (collagen type XVIII alpha 1 chain)
- DOHH (deoxyhypusine hydroxylase)
- HDGF (heparin binding growth factor)
- ISCU (iron-sulfur cluster assembly enzyme)
- NCEH1 (neutral cholesterol ester hydrolase 1)
- SEPTIN4 (septin 4)
- SOCS7 (suppressor of cytokine signaling 7)
- TM9SF4 (transmembrane 9 superfamily member 4)

Weak evidence from PAR-CLIP, PMID 27292025 (3):
- WDR91 (WD repeat domain 91)
- MTCL3 (MTCL family member 3)
- LIN54 (lin-54 DREAM MuvB core complex component)
